Hydantoin metabolism (SEED subsystem)

Functional roles, each with the reactions it catalyses.

Dihydropyrimidinase (EC 3.5.2.2)
  rxn01626: H2O + Hydrouracil <=> H+ + 3-Ureidopropanoate
  rxn02190: H2O + Dihydrothymine <=> H+ + 3-Ureidoisobutyrate
Beta-ureidopropionase (EC 3.5.1.6)
  rxn00654: H2O + 2 H+ + 3-Ureidopropanoate => CO2 + NH3 + beta-Alanine
  rxn03188: H2O + 2 H+ + 3-Ureidoisobutyrate => CO2 + NH3 + 3-Aminoisobutanoate
Urocanate hydratase (EC 4.2.1.49)
  rxn02085: 4-Imidazolone-5-propanoate <=> H2O + Urocanate
Allantoinase (EC 3.5.2.5)
  rxn01748: H2O + Allantoin => H+ + Allantoate
Cytosine/purine/uracil/thiamine/allantoin permease family protein
  rxn05197: H+ [outside] + Uracil [outside] <=> H+ [inside] + Uracil [inside]
  rxn05527: H+ [outside] + Cytosine [outside] <=> H+ [inside] + Cytosine [inside]
  rxn05682: H+ [outside] + Allantoin [outside] <=> H+ [inside] + Allantoin [inside]
  rxn09657: H+ [outside] + Thiamin [outside] <=> H+ [inside] + Thiamin [inside]

Class: Nucleosides and Nucleotides